MNXR198825: reaction in the MetaNetX namespace

Reaction: acetyl-CoA (MNXM1104266) + sinapyl alcohol (MNXM1368946) = (E)-sinapoyl actetate (MNXM1119301) + CoA (MNXM727276)
Mass and charge balanced.
Compounds:
- acetyl-CoA (MNXM1104266; chebi:57288), C23H34N7O17P3S, charge -4, SMILES CC(=O)SCCNC(=O)CCNC(=O)[C@H](O)C(C)(C)COP(=O)([O-])OP(=O)([O-])OC[C@H]1O[C@@H](N2C=NC3=C2N=CN=C3N)[C@H](O)[C@@H]1OP(=O)([O-])[O-]
- sinapyl alcohol (MNXM1368946; chebi:28813), C11H14O4, charge 0, SMILES COC1=CC(C=CCO)=CC(OC)=C1O
- (E)-sinapoyl actetate (MNXM1119301; chebi:156067), C13H16O5, charge 0, SMILES COC1=CC(/C=C/COC(C)=O)=CC(OC)=C1O
- CoA (MNXM727276; chebi:57287), C21H32N7O16P3S, charge -4, SMILES CC(C)(COP(=O)([O-])OP(=O)([O-])OC[C@H]1O[C@@H](N2C=NC3=C2N=CN=C3N)[C@H](O)[C@@H]1OP(=O)([O-])[O-])[C@@H](O)C(=O)NCCC(=O)NCCS
EC numbers: 2.3.1

The same reaction in each source database:
- SABIO-RK 15605: Acetyl-CoA + Sinapyl alcohol = Coenzyme A + Sinapyl acetate
